ModelSEED biochemistry: compounds

Mature-1L-1beta (cpd27496): synonyms mature 1L-1beta; mature pro-interleukin-1beta; MetaCyc Mature-1L-1beta; reaction: H2O + pro-interleukin-1beta <=> Mature-1L-1beta (rxn18126)
Mature-5S-rRNAs (cpd27497): synonyms a mature 5S-rRNA; MetaCyc Mature-5S-rRNAs; reaction: 2 H2O + 5S-RRNA-Precursors <=> Mature-5S-rRNAs + 2 Oligonucleotides (rxn17838)
Medicagenate-Monoglucosides (cpd27499): formula C6H11O6R, charge 0; SMILES *OC1O[C@@H](CO)[C@H](O)[C@@H](O)[C@@H]1O; synonyms a medicagenate monoglucoside; MetaCyc Medicagenate-Monoglucosides; reaction: 2-beta,3-beta-Dihydroxyolean-12-ene-23,28-dioic acid + UDP-GLUCOSE <=> UDP + Medicagenate-Monoglucosides (rxn25318)
Methylated-DNA-Bases (cpd27510): formula CH3R, charge 0; SMILES *C; synonyms DNA-base-CH3; methyl DNA-base; methylated DNA base; MetaCyc Methylated-DNA-Bases; reaction: O2 + 2-Oxoglutarate + Methylated-DNA-Bases <=> CO2 + Succinate + Formaldehyde + H+ + Nucleobases-in-DNA (rxn22814)
Methylated-Ribosomal-Protein-L11s (cpd27516): synonyms a methylated ribosomal protein L11; MetaCyc Methylated-Ribosomal-Protein-L11s; reaction: S-Adenosyl-L-methionine + Nonmethylated-Ribosomal-Protein-L11s <=> S-Adenosyl-homocysteine + Methylated-Ribosomal-Protein-L11s (rxn26344)
Methylketones (cpd27520): formula C3H5OR, charge 0; SMILES *CC(C)=O; synonyms a methyl ketone; MetaCyc Methylketones; reaction: H+ + 3-Oxo acid <=> CO2 + Methylketones (rxn23506)
Mitochondrial-tRNA-Pseudouridines-27-28 (cpd27523): formula C9H10N2O12P2R2, charge -2; SMILES *OP(=O)([O-])OC[C@H]1O[C@@H](c2c[nH]c(=O)[nH]c2=O)[C@H](O)[C@@H]1OP(=O)([O-])O*; synonyms mitochondrial tRNA pseudouridine 27/28; MetaCyc Mitochondrial-tRNA-Pseudouridines-27-28; reaction: Mitochondrial-tRNA-Uridines-27-28 <=> Mitochondrial-tRNA-Pseudouridines-27-28 (rxn22950)
Mitochondrial-tRNA-Uridines-27-28 (cpd27524): formula C9H10N2O12P2R2, charge -2; SMILES *OP(=O)([O-])OC[C@H]1O[C@@H](n2ccc(=O)[nH]c2=O)[C@H](O)[C@@H]1OP(=O)([O-])O*; synonyms mitochondrial tRNA uridine 27/28; MetaCyc Mitochondrial-tRNA-Uridines-27-28; reaction: Mitochondrial-tRNA-Uridines-27-28 <=> Mitochondrial-tRNA-Pseudouridines-27-28 (rxn22950)
Monocarboxylic-Acid-Amides (cpd27531): formula CH2NOR, charge 0; SMILES *C(N)=O; MetaCyc Monocarboxylic-Acid-Amides; reaction: H2O + H+ + Monocarboxylic-Acid-Amides <=> NH3 + Monocarboxylates (rxn19150)
Monoterpenol-Acetate-Esters (cpd27533): formula C2H3O2R, charge 0; SMILES *OC(C)=O; synonyms a monoterpenol acetate ester; MetaCyc Monoterpenol-Acetate-Esters; reaction: Acetyl-CoA + Monoterpenols <=> CoA + Monoterpenol-Acetate-Esters (rxn20206)
Monoterpenyl-Diphosphates (cpd27535): formula HO7P2R, charge -2; SMILES *OP(=O)([O-])OP(=O)([O-])O; synonyms a monoterpenyl diphosphate; MetaCyc Monoterpenyl-Diphosphates; reaction: H2O + Monoterpenyl-Diphosphates <=> PPi + Monoterpenols (rxn20207)
Myelin-L-arginines (cpd27544): formula C6H14N4OR2, charge 2; SMILES *[NH2+][C@@H](CCC[NH+]=C(N)N)C(*)=O; synonyms [myelin basic protein]-L-arginine; MetaCyc Myelin-L-arginines; reaction: S-Adenosyl-L-methionine + Myelin-L-arginines <=> S-Adenosyl-homocysteine + H+ + Myelin-N-o-methyl-arginines (rxn17409)
Myelin-N-o-methyl-arginines (cpd27545): formula C7H16N4OR2, charge 2; SMILES *[NH2+][C@@H](CCC[NH+]=C(N)NC)C(*)=O; synonyms [myelin basic protein]-Nomega-methyl-arginine; MetaCyc Myelin-N-o-methyl-arginines; reaction: S-Adenosyl-L-methionine + Myelin-L-arginines <=> S-Adenosyl-homocysteine + H+ + Myelin-N-o-methyl-arginines (rxn17409)
Myo-inositol-monophosphates (cpd27547): synonyms a myo-inositol monophosphate; an inositol monophosphate; MetaCyc Myo-inositol-monophosphates; reaction: H2O + Myo-inositol-monophosphates <=> Phosphate + L-Inositol (rxn21252)
Myo-inositol-polyphosphates (cpd27548): synonyms a myo-inositol-polyphosphate; MetaCyc Myo-inositol-polyphosphates; reaction: H2O + Pyrophosphate-inositol-phosphates <=> Phosphate + Myo-inositol-polyphosphates (rxn18187)
N-ACETYL-BETA-D-GLUCOSAMINYL-16-ETCETERA (cpd27556): formula C22H37N2O16R, charge 0; SMILES *O[C@@H]1O[C@H](CO)[C@@H](O[C@@H]2O[C@H](CO[C@@H]3O[C@H](CO)[C@@H](O)[C@H](O)[C@H]3NC(C)=O)[C@H](O)[C@H](O)[C@H]2O)[C@H](O)[C@H]1NC(C)=O; synonyms N-acetyl-beta-D-glucosaminyl-(1->6)-beta-D-galactosyl-(1->4)-N-acetyl-beta-D-glucosaminyl-R; N-acetyl-beta-D-glucosaminyl-1,6-beta-D-galactosyl-1,4-N-acetyl-D-glucosaminyl-R; blood group I antigen; MetaCyc N-ACETYL-BETA-D-GLUCOSAMINYL-16-ETCETERA; reaction: UDP-N-acetylglucosamine + B-D-Gal-14-B-D-NAcGln-Glglycopeptides <=> UDP + H+ + N-ACETYL-BETA-D-GLUCOSAMINYL-16-ETCETERA (rxn17530)
N-ACETYL-BETA-D-GLUCOSAMINYL-ETCETERA-MA (cpd27557): formula C30H50N3O21R, charge 0; SMILES *O[C@@H]1O[C@H](CO[C@@H]2O[C@H](CO)[C@@H](O)[C@H](O)[C@H]2NC(C)=O)[C@@H](O[C@@H]2O[C@H](CO)[C@@H](O)[C@H](O)[C@H]2NC(C)=O)[C@H](O)[C@@H]1O[C@@H]1O[C@H](CO)[C@@H](O)[C@H](O)[C@H]1NC(C)=O; MetaCyc N-ACETYL-BETA-D-GLUCOSAMINYL-ETCETERA-MA; reaction: UDP-N-acetylglucosamine + N-ACETYL-BETA-ETCETERA-MANNOSYL-R <=> UDP + N-ACETYL-BETA-D-GLUCOSAMINYL-ETCETERA-MA (rxn17558)
N-ACETYL-BETA-ETCETERA-MANNOSYL-R (cpd27558): formula C25H40N3O18R3, charge 0; SMILES *N[C@H](C(=O)O*)C(*)O[C@@H]1O[C@H](CO[C@@H]2O[C@H](CO)[C@@H](O)[C@H](O)[C@H]2NC(C)=O)[C@@H](O)[C@H](O)[C@@H]1O[C@@H]1O[C@H](CO)[C@@H](O)[C@H](O)[C@H]1NC(C)=O; synonyms N-acetyl-beta-D-glucosaminyl-(1->6)-[N-acetyl-beta-D-glucosaminyl-(1->2)]-alpha-D-mannosyl-R; N-acetyl-beta-D-glucosaminyl-1,6-beta-D-(N-acetyl-B-glucosaminyl-1,2)-beta-D-mannosyl-R; N-acetyl-beta-D-glucosaminyl-1,6-beta-D-(N-acetyl-B-glucosaminyl-1,2)-beta-D-mannosyl-[glycoprotein]; MetaCyc N-ACETYL-BETA-ETCETERA-MANNOSYL-R; reaction: UDP-N-acetylglucosamine + N-ACETYL-BETA-ETCETERA-MANNOSYL-R <=> UDP + N-ACETYL-BETA-D-GLUCOSAMINYL-ETCETERA-MA (rxn17558)
N-ACETYL-D-GALACTOSALAMINYL-R (cpd27559): formula C8H14NO6R, charge 0; SMILES *O[C@@H]1O[C@H](CO)[C@H](O)[C@H](O)[C@H]1NC(C)=O; MetaCyc N-ACETYL-D-GALACTOSALAMINYL-R; reaction: H2O + N-ACETYL-D-GALACTOSALAMINYL-R <=> N-Acetyl-beta-D-galactosamine + Glycans (rxn21998)
N-ACETYL-D-GALACTOSAMINYL-POLYPEPTIDE (cpd27560): MetaCyc N-ACETYL-D-GALACTOSAMINYL-POLYPEPTIDE; reaction: UDP-N-acetyl-D-galactosamine + POLYPEPTIDE <=> UDP + N-ACETYL-D-GALACTOSAMINYL-POLYPEPTIDE (rxn17596)
N-ACETYL-D-GLUCOSAMINYL-ETCETERA-GLUCOSY (cpd27562): formula C53H92N3O28R, charge 0; SMILES *C(=O)N[C@@H](CO[C@@H]1O[C@H](CO)[C@@H](O[C@@H]2O[C@H](CO)[C@H](O)[C@H](O[C@@H]3O[C@H](CO)[C@@H](O[C@@H]4O[C@H](CO[C@@H]5O[C@H](CO)[C@@H](O)[C@H](O)[C@H]5NC(C)=O)[C@H](O)[C@H](O)[C@H]4O)[C@H](O)[C@H]3NC(C)=O)[C@H]2O)[C@H](O)[C@H]1O)[C@H](O)/C=C/CCCCCCCCCCCCC; synonyms an IV6-beta-D-galactosaminylneolactotetraosylceramide; an N-acetyl-beta-D-glucosaminyl-1,6-beta-D-galactosyl-1,4-N-acetyl-beta-D-glucosaminyl-1,3-beta-D-galactosyl-1,4 beta-D-glucosylceramide; MetaCyc N-ACETYL-D-GLUCOSAMINYL-ETCETERA-GLUCOSY; reaction: UDP-N-acetylglucosamine + Lactotetraosylceramides <=> UDP + H+ + N-ACETYL-D-GLUCOSAMINYL-ETCETERA-GLUCOSY (rxn17538)
N-ACETYL-ETCETERA-LIPOPOLYSACCHARIDE (cpd27565): formula C8H14NO6R, charge 0; SMILES *O[C@H]1O[C@H](CO)[C@@H](O)[C@H](O)[C@H]1NC(C)=O; MetaCyc N-ACETYL-ETCETERA-LIPOPOLYSACCHARIDE; reaction: UDP-N-acetylglucosamine + Lipopolysaccharides <=> UDP + N-ACETYL-ETCETERA-LIPOPOLYSACCHARIDE (rxn17606)
N-ACETYL-O-ACETYLNEURAMINATE (cpd27566): formula C13H20NO10, charge -1, mass 351.0; SMILES CC(=O)NC1C(O)CC(O)(C(=O)[O-])OC1C(O)C(O)COC(C)=O; InChIKey NYWZBRWKDRMPAS-UHFFFAOYSA-M; MetaCyc N-ACETYL-O-ACETYLNEURAMINATE; reaction: H2O + N-ACETYL-O-ACETYLNEURAMINATE => Acetate + H+ + Neu5Ac (rxn27203)
N-acetyl-L-tryptophan (cpd27567): formula C13H13N2O3, charge -1, mass 246.0; SMILES CC(=O)N[C@@H](Cc1c[nH]c2ccccc12)C(=O)[O-]; InChIKey DZTHIGRZJZPRDV-LBPRGKRZSA-M; synonyms (2S)-2-acetamido-3-(1H-indol-3-yl)propanoate; MetaCyc N-ACETYL-TRYPTOPHAN; ChEBI 143877; reaction: N-acetyl-L-tryptophan <=> N-Acetyl-D-tryptophan (rxn54893)
N-acetyl-tryptophanamide (cpd27568): formula C13H15N3O2, charge 0, mass 245.0; SMILES CC(=O)N[C@@H](Cc1c[nH]c2ccccc12)C(N)=O; InChIKey HNGIZKAMDMBRKJ-LBPRGKRZSA-N; MetaCyc N-ACETYL-TRYPTOPHANAMIDE
N-ACETYLNEURAMINATE (cpd27569): formula C11H18NO9, charge -1, mass 309.0; SMILES CC(=O)N[C@H]1[C@H]([C@H](O)[C@H](O)CO)OC(O)(C(=O)[O-])C[C@@H]1O; InChIKey SQVRNKJHWKZAKO-LUWBGTNYSA-M; synonyms 5-Acetamido-3,5-dideoxy-D-glycero-D-galacto-2-nonulosonic acid; 5-acetamido-3,5-dideoxy-D-galacto-non-2-ulopyranosonate; 5-acetamido-3,5-dideoxy-D-glycero-D-galacto-2-nonulosonic acid; 5-acetamido-3,5-dideoxy-D-glycero-D-galacto-non-2-ulopyranosonic acid; N-acetylneuraminic acid; N-Acetylneuraminic acid; NANA; Neu5Ac; KEGG C00270; MetaCyc N-ACETYLNEURAMINATE; ChEBI 35418; BiGG acnam; obsolete
N-ACETYLPEPTIDE (cpd27571): MetaCyc N-ACETYLPEPTIDE; reaction: Acetyl-CoA + Peptides <=> CoA + N-ACETYLPEPTIDE (rxn20510)
N-ACYL-D-ASPARTATE (cpd27573): formula C5H4NO5R, charge -2; SMILES *C(=O)N[C@H](CC(=O)[O-])C(=O)[O-]; synonyms an N-acyl-D-aspartate; MetaCyc N-ACYL-D-ASPARTATE; reaction: H2O + H+ + N-ACYL-D-ASPARTATE <=> D-Aspartate + Carboxylates (rxn18173)
N-Acetoxy-Arylamines (cpd27574): formula C8H4NO2R5, charge 0; SMILES *c1c(*)c(*)c(NOC(C)=O)c(*)c1*; synonyms N-acetoxyarylamine; an N-acetoxyarylamine; MetaCyc N-Acetoxy-Arylamines; reaction: Acetyl-CoA + N-Hydroxy-Arylamines <=> CoA + N-Acetoxy-Arylamines (rxn17451)
N-Acetyl-2-Arylethylamines (cpd27575): formula C4H8NOR, charge 0; SMILES *CCNC(C)=O; synonyms an N-acetyl-2-arylethylamine; MetaCyc N-Acetyl-2-Arylethylamines; reaction: Acetyl-CoA + 2-Arylethylamines <=> CoA + H+ + N-Acetyl-2-Arylethylamines (rxn19179)
N-Acetyl-Peptides (cpd27576): MetaCyc N-Acetyl-Peptides; reaction: H2O + N-Acetyl-Peptides <=> 2 H+ + N-Acylated-Amino-Acids + Peptides (rxn19054)
N-Acetylarylalkylamines (cpd27578): formula C2H4NOR, charge 0; SMILES *NC(C)=O; synonyms an N-acetylarylalkylamine; MetaCyc N-Acetylarylalkylamines; reaction: H2O + N-Acetylarylalkylamines <=> Acetate + Arylalkylamines (rxn18168)
N-benzoyl-D-arginine (cpd27583): formula C13H18N4O3, charge 0, mass 278.0; SMILES NC(=[NH2+])NCCC[C@@H](NC(=O)c1ccccc1)C(=O)[O-]; InChIKey RSYYQCDERUOEFI-SNVBAGLBSA-N; MetaCyc N-BENZOYL-D-ARGININE; reaction: H2O + Bz-Arg-p-nitroanilide <=> H+ + p-Nitroaniline + N-benzoyl-D-arginine (rxn18167)
N-benzoyl-D-arginine-1-4-nitroaniline (cpd27584): MetaCyc N-BENZOYL-D-ARGININE-1-4-NITROANILINE
N-bromosuccinimide (cpd27585): formula C4H4BrNO2, charge 0, mass 178.0; SMILES Oc1ccc(O)n1Br; InChIKey JCHFNQVADHVAQD-UHFFFAOYSA-N; MetaCyc N-BROMOSUCCINIMIDE
N-carbamoyl-D-phenylglycine (cpd27586): formula C9H9N2O3, charge -1, mass 194.0; SMILES NC(=O)N(CC(=O)[O-])c1ccccc1; InChIKey RKYHFLJACVNDIB-UHFFFAOYSA-M; MetaCyc N-CARBAMOYL-D-PHENYLGLYCINE
N-carbamoyl-p-hydroxy-D-phenylglycine (cpd27587): formula C9H9N2O4, charge -1, mass 210.0; SMILES NC(=O)N[C@@H](C(=O)[O-])c1ccc(O)cc1; InChIKey GSHIDXLOTQDUAV-SSDOTTSWSA-M; synonyms N-carbamoyl-4-hydroxy-D-phenylglycine; MetaCyc N-CARBAMOYL-P-HYDROXY-D-PHENYLGLYCINE
N-carbamoylcadaverine (cpd27588): formula C6H16N3O, charge 1, mass 145.0; SMILES NC(=O)NCCCCC[NH3+]; InChIKey BBIWNJLSQRLGTF-UHFFFAOYSA-O; MetaCyc N-CARBAMOYLCADAVERINE
N-carbamoyldiaminopropane (cpd27589): formula C4H12N3O, charge 1, mass 117.0; SMILES NC(=O)NCCC[NH3+]; InChIKey MXURTTXZWPAHAH-UHFFFAOYSA-O; MetaCyc N-CARBAMOYLDIAMINOPROPANE
N-carbamoyl glycine (cpd27590): formula C3H5N2O3, charge -1, mass 118.0; SMILES NC(=O)NCC(=O)[O-]; InChIKey KZVRXPPUJQRGFN-UHFFFAOYSA-M; synonyms N-carbamoylglycine; carbamoyl glycine; carbamyl-glycine; MetaCyc N-CARBAMOYLGLYCINE; reaction: H2O + Hydantoin <=> H+ + N-carbamoyl glycine (rxn21498)
N-Carbamoyl-D-Amino-Acids (cpd27591): formula C3H4N2O3R, charge -1; SMILES *[C@@H](NC(N)=O)C(=O)[O-]; synonyms an N-carbamoyl D-amino acid; MetaCyc N-Carbamoyl-D-Amino-Acids; reaction: H2O + 2 H+ + N-Carbamoyl-D-Amino-Acids <=> CO2 + NH3 + D-Amino-Acids (rxn18169)